Candidate Homo sapiens genes, from OCR of the figure and alias matching: EGF, EGFR, SRC, STAT3, PGP

Caption: Mechanisms involved in sorafenib chemosensitization by caryophyllane sesquiterpenes. (1) β-Caryophyllene and β-caryophyllene oxide modulate Pgp expression through the inhibition of STAT3 signaling, which is involved in MDR1 gene overexpression in different cancer cells. (2) Caryophyllane sesquiterpenes can affect MRP1 and MRP2 expression likely by MAPK/ERK pathway, although the exact mechanism deserves further investigation. (3) β-Caryophyllene and β-caryophyllene oxide can directly inhibit Pgp and MRP1/2 pumps.
Paper: Sorafenib Chemosensitization by Caryophyllane Sesquiterpenes in Liver, Biliary, and Pancreatic Cancer Cells: The Role of STAT3/ABC Transporter Axis. Silvia Di Giacomo, et al. Pharmaceutics. 2022 Jun;14(6):1264. PMC9231089, F15
Pathway figure: Sorafenib Chemosensitization by Caryophyllane Sesquiterpenes in Liver, Biliary, and Pancreatic Cancer Cells: The Role of STAT3/ABC Transporter Axis
